SynGO synapse annotation of Grin2c
Organism: Mus musculus
Type: Gene Ontology causal activity model
Rationale: Figure 5b,e. ImmunoEM shows localization of GluRε3 (Glutamate receptor subunit epsilon-3, GRIN2C) to postsynaptic densities forming synaptic contacts with mossy fibre terminals in the cerebellar granule layer using immunoperoxidase (b) and postembedding immunogold (e) labeling. "integral component of ... membrane" term was selected based on protein's known transmembrane topology. Experimental description: "The brains of C57BL/6J, GluRε1 homozygote (-/-) (Sakimura et al., 1995), and GluRε3 (-/-) (M. Abe, M. Fukaya, M. Watanabe and K. Sakimura, unpublished observation) mice were used for immunoblot and immunohistochemical analyses." "In the present study, we raised polyclonal antibodies to mouse NMDA receptor subunits GluRε3 (GluRε3C antibody) and GluRζ1 (GluRζ1C antibody). Two peptides DVSGSLDRATRTIENWGNNR (single amino acid code) and LQNQKDTVLPRRAIEREEGQLQLCSRHRES were synthesized; the former corresponds to the intracellular domain downstream of the last transmembrane domain (M4) of GluRε3 [amino acid residues 908-927; Kutsuwada et al., 1992; (E06595, Genebank)], while the latter corresponds to the C-terminus of the C2 cassette of GluRζ1 (amino acid residues 909-938; Yamazaki et al., 1992; D10028)." note that the antibodies were validated in Figures 1 and 3.
Gene products: Grin2c

Annotated activities:
1. activity of Grin2c [PMID 11422443]
   occurs in: postsynaptic density membrane (part of cerebellum) [PMID 11422443]